Verbenone
KEGG compound C09913

[Properties]
* Formula: C10H14O
* Exact mass: 150.1045
* Mol weight: 150.22

[Classification]
* Phytochemical compounds > Terpenoids > Monoterpenoids (C10) > Cyclic monoterpenes

[Cross-references]
* CAS: 18309-32-5
* PubChem: 12099
* KNApSAcK: C00003067
* NIKKAJI: J53.851E
